UPF3B (UPF3 regulator of nonsense transcripts homolog B (yeast))
Signalling relations curated in SPIKE. Organism: Homo sapiens.

Member of: pre-EJC complex (complex)
Interacts with: MCRS1 (Y2H) [PMID 15231747]; ITGB3BP (Y2H) [PMID 16169070, 17145710]; UPF2 (Y2H) [PMID 12718880, 15231747]; EIF6 (IP) [PMID 16169070]; EIF4G1 (Y2H) [PMID 17145710]; EIF4A3 (Y2H) [PMID 17145710]; RBM8A (IP) [PMID 12718880]; TTC19 (IP) [PMID 16713569]; UPF1 (Y2H) [PMID 17145710]